Curated chemical-gene interactions, Comparative Toxicogenomics Database
Organism: Homo sapiens

Interactions in context:
- the compound inhibits the reaction [1-Methyl-4-phenylpyridinium results in increased expression of BAX protein] (PMID 21497157, 28187263)
- the compound inhibits the reaction [1-Methyl-4-phenylpyridinium results in decreased expression of BCL2 protein] (PMID 21497157, 28187263)
- the compound inhibits the reaction [1-Methyl-4-phenylpyridinium results in increased activity of CASP3 protein] (PMID 21497157, 28187263)
- the compound inhibits the reaction [1-Methyl-4-phenylpyridinium results in increased expression of SNCA protein] (PMID 28187263)

Effects on cell and tissue processes:
- the compound inhibits the reaction [1-Methyl-4-phenylpyridinium results in increased apoptotic process], in Neurons, Cell Line, Tumor (PMID 21497157)
- the compound inhibits the reaction [1-Methyl-4-phenylpyridinium results in decreased cell population proliferation], in Neurons, Cell Line, Tumor (PMID 21497157)
- the compound inhibits the reaction [1-Methyl-4-phenylpyridinium results in increased negative regulation of cell population proliferation], in Neural Stem Cells, Cell Line (PMID 28187263)
- the compound inhibits the reaction [1-Methyl-4-phenylpyridinium results in increased positive regulation of apoptotic process], in Neural Stem Cells, Cell Line (PMID 28187263)
- the compound inhibits the reaction [1-Methyl-4-phenylpyridinium results in decreased positive regulation of mitochondrial membrane potential], in Neural Stem Cells, Cell Line (PMID 28187263)
- the compound inhibits the reaction [1-Methyl-4-phenylpyridinium results in increased positive regulation of reactive oxygen species biosynthetic process], in Neural Stem Cells, Cell Line (PMID 28187263)
- the compound inhibits the reaction [1-Methyl-4-phenylpyridinium results in increased protein polymerization], in Neural Stem Cells, Cell Line (PMID 28187263)
- the compound inhibits the reaction [[1-Methyl-4-phenylpyridinium results in increased protein polymerization] promotes the reaction [SNCA protein binds to SNCA protein]], in Neural Stem Cells, Cell Line (PMID 28187263)
- the compound inhibits the reaction [1-Methyl-4-phenylpyridinium results in increased reactive oxygen species biosynthetic process], in Neurons, Cell Line, Tumor (PMID 21497157)
- the compound inhibits the reaction [1-Methyl-4-phenylpyridinium affects regulation of mitochondrial membrane potential], in Neurons, Cell Line, Tumor (PMID 21497157)
- the compound inhibits the reaction [[osteum affects triglyceride metabolic process] which results in increased abundance of Triglycerides], in Hep G2 Cells (PMID 33596472)

Compound: 2,3,5,4'-tetrahydroxystilbene 2-O-glucopyranoside (MeSH C093026)
